Organism: Pyrobaculum islandicum (strain DSM 4184 / JCM 9189 / GEO3)

Member: Triosephosphate isomerase, gene tpiA (Pisl_1585), UniProt A1RUV7, EC 5.3.1.1
  D-glyceraldehyde 3-phosphate = dihydroxyacetone phosphate [RHEA:18585]
  Location: Cytoplasm
  Function: Involved in the gluconeogenesis. Catalyzes stereospecifically the conversion of dihydroxyacetone phosphate (DHAP) to D-glyceraldehyde-3-phosphate (G3P).
  Evidence for the pathway: by sequence model

Pathway: gluconeogenesis (carbohydrate biosynthesis) in Pyrobaculum islandicum (strain DSM 4184 / JCM 9189 / GEO3).
